muricholic acid
Rattus norvegicus, Comparative Toxicogenomics Database, MeSH C004821

Interactions in context:
- [CYP3A23-3A1 gene mutant form co-treated with CYP3A2 gene mutant form] results in increased abundance of muricholic acid (PMID 34461081)
- STAR protein results in increased abundance of muricholic acid (PMID 12368294)

Effects on cell and tissue processes:
- [acetosulfame affects bile acid metabolic process] which results in decreased abundance of muricholic acid, in Plasma (PMID 35588986)
- [Cholic Acid affects bile acid metabolic process] which results in decreased abundance of muricholic acid, in Jejunum, Gastrointestinal Contents (PMID 35584729)
- [Cholic Acid affects bile acid metabolic process] which results in decreased abundance of muricholic acid, in Ileum, Gastrointestinal Contents (PMID 35584729)
- [Cholic Acid affects bile acid metabolic process] which results in decreased abundance of muricholic acid, in Ileum, Intestinal Mucosa (PMID 35584729)
- [Cholic Acid affects bile acid metabolic process] which results in increased abundance of muricholic acid, in Feces (PMID 35584729)
- [Colistin affects bile acid metabolic process] which results in increased metabolism of muricholic acid, in Feces (PMID 36074177)
- [Saccharin affects bile acid metabolic process] which results in decreased abundance of muricholic acid, in Plasma (PMID 35588986)
- [Saccharin affects bile acid metabolic process] which results in increased abundance of muricholic acid, in Feces (PMID 35588986)
- [Tobramycin affects bile acid metabolic process] which results in increased metabolism of muricholic acid, in Feces (PMID 36074177)
- [Tobramycin affects bile acid metabolic process] which results in increased metabolism of muricholic acid analog, in Feces (PMID 36074177)
- [Troglitazone results in decreased bile acid secretion] which results in increased abundance of muricholic acid, in Serum (PMID 29146462)
- [Acetaminophen affects lipid metabolic process] which results in decreased abundance of muricholic acid, in Plasma (PMID 32479839)
- [bromobenzene affects lipid metabolic process] which results in decreased abundance of muricholic acid, in Plasma (PMID 32479839)
